Pathway: enterobacterial common antigen biosynthesis
Organism: Escherichia coli O157:H7 (strain EC4115 / EHEC)

Class: Bacterial outer membrane biogenesis

Member: TDP-N-acetylfucosamine:lipid II N-acetylfucosaminyltransferase, gene wecF (ECH74115_5226), UniProt B5YY41, EC 2.4.1.325
  beta-D-ManNAcA-(1->4)-alpha-D-GlcNAc-di-trans,octa-cis-undecaprenyl diphosphate + dTDP-4-acetamido-4,6-dideoxy-alpha-D-galactose = alpha-D-FucNAc4-(1->4)-beta-D-ManNAcA-(1->4)-D-GlcNAc-undecaprenyl diphosphate + dTDP + H(+) [RHEA:28759]
  Location: Cell inner membrane; Peripheral membrane protein
  Function: Catalyzes the synthesis of Und-PP-GlcNAc-ManNAcA-Fuc4NAc (Lipid III), the third lipid-linked intermediate involved in ECA synthesis.
  Evidence for the pathway: by sequence model
Member: UDP-N-acetyl-D-mannosaminuronic acid transferase, gene wecG (ECH74115_5228), UniProt B5YY43, EC 2.4.1.180
  UDP-N-acetyl-alpha-D-mannosaminouronate + N-acetyl-alpha-D-glucosaminyl-di-trans,octa-cis-undecaprenyl diphosphate = beta-D-ManNAcA-(1->4)-alpha-D-GlcNAc-di-trans,octa-cis-undecaprenyl diphosphate + UDP + H(+) [RHEA:28366]
  Evidence for the pathway: by sequence model
Member: Probable ECA polymerase, gene wzyE (ECH74115_5227), UniProt B5YY42
  Location: Cell inner membrane; Multi-pass membrane protein
  Function: Probably involved in the polymerization of enterobacterial common antigen (ECA) trisaccharide repeat units.
  Evidence for the pathway: by sequence model
